Regulon: AscG regulon
Organism: Klebsiella pneumoniae subsp. pneumoniae MGH 78578
Source: RegPrecise 3
Regulator type: Transcription factor
Regulation mode: repressor
Size: 9 genes in 4 operons
Method: comparative genomics reconstruction; positions are relative to the first gene's start codon
Biological process: Beta-glucosides utilization; Cellobiose utilization
Effector: Cellobiose-6-phosphate; Beta-glucoside-6-phosphate
Regulator family: LacI
Regulator locus tag: KPN_03050
Regulog: AscG - Enterobacteriales

Regulated operons:
- celA-celB-celC-bglP. Sites: TTTGGAAACCGATTTTCCAT at -198 (score 4.3); AATGGAAACCGGTTTCCGTC at -72 (score 4.6). Genes: celA (KPN_04054): PTS system, cellobiose-specific IIB component (EC 2.7.1.69); celB (KPN_04055): PTS system, cellobiose-specific IIC component (EC 2.7.1.69); celC (KPN_04056): PTS system, cellobiose-specific IIA component (EC 2.7.1.69); bglP (KPN_04057): putative outer membrane porin for beta-glucoside utilization.
- celA2-celC2. Site: AAATGAAACCGGTTTCAATT at -151 (score 5.8). Genes: celA2 (KPN_04369): PTS system, cellobiose-specific IIB component (EC 2.7.1.69); celC2 (KPN_04368): PTS system, cellobiose-specific IIA component (EC 2.7.1.69).
- ascF-ascB. Site: TTGTGGAACCGGTTTCCTAT at -93 (score 5.1). Genes: ascF (KPN_03051): PTS system, arbutin-, cellobiose-, and salicin-specific IIBC component (EC 2.7.1.69); ascB (KPN_03052): 6-phospho-beta-glucosidase ascB (EC 3.2.1.86).
- ascG. Site: ATAGGAAACCGGTTCCACAA at -194 (score 6.7). Genes: ascG (KPN_03050): Transcriptional repressor of arbutine, salicine, cellibiose utilization, LacI family.
